Clenbuterol Drug Metabolism Action Pathway (PW145417)

Organism: Homo sapiens
Category: Drug Action

Compounds and other labels in the diagram
Clenbuterol